Possible Homo sapiens genes, matched automatically to the figure's text: ACSL1, ACSL4, LPA, MPO

Caption: MI and IS are interconnected through shared metabolic dysregulation and inflammatory pathways mediated by distinct ACSL isoforms across immune, cardiac, and neural cells. In circulating monocytes, hyperlipidemia and ischemic stress induce ACSL1 expression, promoting the LPC/LPA axis, neutrophil activation, and NET formation, thereby amplifying thromboinflammation and contributing to both MI and secondary IS. In cardiomyocytes, ischemia‐associated lipid accumulation increases LCFA availability. ACSL4 converts LCFAs into peroxidizable lipid species, driving lipid peroxidation and ferroptotic cell death, which is modulated by mitochondrial quality control pathways and can be attenuated by genetic or pharmacological inhibition of ACSL4. Similarly, in neuronal cells following IS, elevated ACSL4 activity enhances LCFA incorporation into oxidizable phospholipids, promoting lipid peroxidation and ferroptosis, thereby exacerbating neuronal injury. Circulating and locally released miR‐22‐3p after MI further modulates ACSL4 expression and ferroptosis susceptibility across cardiac and neural compartments. Collectively, this schematic highlights ACSL1‐dependent immunometabolic activation and ACSL4‐mediated ferroptosis as convergent mechanisms linking MI and IS. Created with BioRender.com. ACSL indicates acyl‐CoA synthetase long‐chain family member; CitH3, citrullinated histone H3; CoA, coenzyme A; IS, ischemic stroke; LCFA, long‐chain fatty acid; LCFA‐OOH, long‐chain fatty acid hydroperoxide; LPA, lysophosphatidic acid; LPC, lysophosphatidylcholine; MI, myocardial infarction; miR‐22‐3p, microRNA‐22‐3p; MPO, myeloperoxidase; and NET, neutrophil extracellular trap
Paper: Metabolic Adaptation in Acute Ischemic Events: The Critical Role of Acyl‐Coenzyme A Synthetase Family in Myocardial Infarction and Ischemic Stroke. Yongfang Zhou, et al. J Am Heart Assoc. 2026 Jun 16;15(12). PMC13323584, F3
Pathway figure: ACSL isoform‐mediated and inflammatory crosstalk linking MI and IS
